Protein: Syt4 (synaptotagmin 4)
Species: Rattus norvegicus
Database: PhosphoSitePlus regulatory sites
Protein type: Calcium-binding; Membrane protein, integral; Vesicle
UniProt: P50232

Modified sites with a known effect (1):
- S135 phosphorylation: ETEKEAVsPESLKSS | function: molecular association, regulation | process: neural plasticity | protein binding: KIF1A (disrupted) | note: reduces vesicle mobility after synapse formation;  decreased mobility of S135E vesicles is due to decreased binding of phosphorylated Syt4 to Kif1A;  actin is specifcally involved in a Syt4 S135 phosphorylation-dependent mechanism of vesicle capture at synapses,increased neuronal activity increases p-JNK at synapses, which captures Syt4 vesicles | PMID 29166604
